A compound

## Properties
* Formula: C10H17N3O
* Exact mass: 195.1372
* Mol weight: 195.26

## Reactions
* L-Histidine + 3-Methylbutanoic acid <=> this compound (R08412)

## Pathways
* Biosynthesis of alkaloids derived from histidine and purine (map01065)
* Biosynthesis of secondary metabolites (map01110)

## Classification
* Phytochemical compounds > Alkaloids > Alkaloids derived from histidine > Imidazole alkaloids

This compound is Dolichotheline.
KEGG compound C16696

## Cross-references
* CAS: 23100-08-5
* PubChem: 51091018
* ChEBI: 80664
* J-GLOBAL: J16.769J
